MNXR173397: R06010

Reaction: beta-D-galactose + GM2 = GM1 + H2O
Not balanced or not checked.
EC numbers: 3.2.1.23 (beta-galactosidase)

The same reaction in each source database:
- ModelSEED rxn15483 (R06010; D-Galactosyl-N-acetyl-D-galactosaminyl-(N-acetylneuraminyl)-D- galactosyl-D-glucosylceramide galactohydrolase): H2O + GM1 = beta D-Galactose + GM2
